Waterlogging Stress Induces Antioxidant Defense Responses, Aerenchyma Formation and Alters Metabolisms of Banana Plants
Waterlogging Stress Induces Antioxidant Defense Responses, Aerenchyma Formation and Alters Metabolisms of Banana Plants. Ee Yang Teoh, et al. Plants (Basel). 2022 Aug;11(15):2052. PMC9370344, F7

Plant hormone signal transduction pathway after 1 day of waterlogging stress. (A) The number of hormone-signal-related DEGs changes in bananas under waterlogging stress. The DEGs were involved in (B) the ethylene biosynthetic pathway and (C) carbon metabolism. The yellow box highlights the glycolysis pathway, leading to the ethanol fermentation in the purple box, and lastly, the blue box contains genes involved in the tricarboxylic acid (TCA) cycle. The arrows indicate activation of the gene, while the blunt end represents inhibition of the gene. The red cross indicates the inactivity of the EIN3 pathway that leads to the activation of ERF TFs. The numbers in parentheses correspond to the number of upregulated (red) and downregulated genes (blue). [ABA, abscisic acid; ACCO, 1-aminocyclopropane-1-carboxylic acid oxidase; ACCS, 1-aminocyclopropane-1-carboxylic acid synthase; ACLY, ATP citrate (pro-S)-lyase; ACO, aconitate hydratase; ADH, alcohol dehydrogenase; ALDH, aldehyde dehydrogenase; Aldo, aldolase; BR, brassinosteroid; CTR1, constitutive triple response 1; EBF, ethylene binding factor; ET, ethylene; EIN2/3, ethylene insensitive 2/3; Enol, enolase; IAA, auxin; FH, fumarate dehydrogenase; G3PDH, glyceraldehyde-3-phosphate dehydrogenase; HK, hexokinase; IDH, isocitrate dehydrogenase; JA, jasmonic acid; LSC1/2, succinate-CoA ligase; ME, malate dehydrogenase; PDC, pyruvate decarboxylase; PDH, pyruvate dehydrogenase; PEPC, phosphoenolpyruvate carboxykinase; PFK, phosphofructokinase; PGK, phosphoglycerate kinase; PGM, phosphoglycerate mutase; PK, pyruvate kinase; SAM, S-adenosyl-L-methionine; SDHB, succinate dehydrogenase; ST, succinyl transferase; sucB, 2-oxoglutarate dehydrogenase].

Candidate Homo sapiens genes, from OCR of the figure and alias matching: HK2, PGK2, PGM1, ENO1, FH, SDHB, ACLY, ACCS, EBF1, PDC
